SynGO synapse annotation of Cnksr2
Organism: Rattus norvegicus
Type: Gene Ontology causal activity model
Rationale: Fig.3: "CNK2 is Required for Dendritic Spine Morphogenesis" Fig.4: "CNK2 Modulates RacGDP/GTP Cycling During Spine Morphogenesis". Experimental description: - "Transfected E18 rat hippocampal neurons and ..." - Overexpressed CNKSR2; CNK2 is of human species: "the full-length human CNK2 cDNA construct (encoding amino acids 1-1034) was a kind gift from Dr. K-L. Guan (University of California at San Diego)"

Annotated activities:
1. activity of Cnksr2 [RNAi, cell-based assay, confocal microscopy, over expression analysis: PMID 24656827]
   part of: postsynapse organization (occurs in glutamatergic synapse (part of hippocampal formation)) [PMID 24656827]

Gene products: Cnksr2